7,8-dihydroneopterin triphosphate biosynthesis in Geobacillus kaustophilus (strain HTA426)

Class: Cofactor biosynthesis

Sub-pathway: 7,8-dihydroneopterin triphosphate from GTP
Step 1 of 1: GTP cyclohydrolase 1, gene folE (GK2214), UniProt Q5KXT7, EC 3.5.4.16
  GTP + H2O = 7,8-dihydroneopterin 3'-triphosphate + formate + H(+) [RHEA:17473]
  Evidence for the pathway: by sequence model
